A drug

Properties:
- Formula: C19H25NO2
- Exact mass: 299.1885
- Mol weight: 299.41

Efficacy:
- Vasodilator (peripheral)

The drug described above: Buphenine (INN)
KEGG drug D07551

Classification:
- Anatomical Therapeutic Chemical (ATC) classification > C CARDIOVASCULAR SYSTEM > C04 PERIPHERAL VASODILATORS > C04A PERIPHERAL VASODILATORS > C04AA 2-amino-1-phenylethanol derivatives > C04AA02 Buphenine
- Anatomical Therapeutic Chemical (ATC) classification > G GENITO URINARY SYSTEM AND SEX HORMONES > G02 OTHER GYNECOLOGICALS > G02C OTHER GYNECOLOGICALS > G02CA Sympathomimetics, labour repressants > G02CA02 Buphenine

Comment:
- ATC code: C04AA02 G02CA02
- Chemical structure group: DG00278

Cross-references:
- CAS: 447-41-6
- PubChem: 51091873
- LigandBox: D07551
- J-GLOBAL: J5.749E
